Kinetic measurements of one enzymatic reaction
Bacillus sp.: alpha-glucosidase (EC 3.2.1.20).
  - forward direction; recombinant; pH 6, 55 °C; Vmax 0.0002033 mol s^-1 g^-1, Km(alpha,alpha-Trehalose) 0.0032 M
Bacillus sp.: alpha-glucosidase (EC 3.2.1.20). Source: Altering substrate specificity of Bacillus sp. SAM1606 alpha-Glucosidase by comparative site-specific mutagenesis (PMID 8999834).
  - forward direction; rate law Michaelis-Menten; recombinant; pH 6, 55 °C; Vmax/Km(alpha,alpha-Trehalose) 0.0295 katal M^-1 g^-1, Vmax 0.000275 ± 2.333e-05 katal g^-1, Km(alpha,alpha-Trehalose) 0.0093 ± 0.0024 M
  - forward direction
Metacordyceps brittlebankisoides: alpha,alpha-trehalase (EC 3.2.1.28), Q6UDD8. Source: Nucleotide sequence variation does not relate to differences in kinetic properties of neutral trehalase from the insect pathogenic fungus Metarhizium anisopliae (PMID 15170238).
  - forward direction; tissue mycelium; rate law Michaelis-Menten; pH 7, 30 °C; kcat/Km(alpha,alpha-Trehalose) 6.64e+05 ± 5.95e+04 M^-1 s^-1, concentration(alpha,alpha-Trehalose) 0.00625 to 0.05 M, kcat 0.94 ± 0.21 s^-1, Vmax 3.667e-06 ± 8.333e-07 M s^-1, Km(alpha,alpha-Trehalose) 0.00154 ± 0.00032 M
Metarhizium anisopliae: alpha,alpha-trehalase (EC 3.2.1.28). Source: Nucleotide sequence variation does not relate to differences in kinetic properties of neutral trehalase from the insect pathogenic fungus Metarhizium anisopliae (PMID 15170238).
  - forward direction; tissue mycelium; rate law Michaelis-Menten; pH 7, 30 °C; Km(alpha,alpha-Trehalose) 0.00134 ± 6e-05 M, Vmax 4.167e-06 ± 3.333e-07 M s^-1, kcat 0.99 ± 0.08 s^-1, kcat/Km(alpha,alpha-Trehalose) 7.3e+05 ± 4.45e+04 M^-1 s^-1, concentration(alpha,alpha-Trehalose) 0.00625 to 0.05 M
Metarhizium anisopliae: alpha,alpha-trehalase (EC 3.2.1.28), Q6UDD9. Source: Nucleotide sequence variation does not relate to differences in kinetic properties of neutral trehalase from the insect pathogenic fungus Metarhizium anisopliae (PMID 15170238).
  - forward direction; tissue mycelium; rate law Michaelis-Menten; pH 7, 30 °C; kcat 1.02 ± 0.08 s^-1, Km(alpha,alpha-Trehalose) 0.00174 ± 0.00015 M, kcat/Km(alpha,alpha-Trehalose) 5.98e+05 ± 3.25e+04 M^-1 s^-1, Vmax 3.333e-06 ± 3.333e-07 M s^-1, concentration(alpha,alpha-Trehalose) 0.00625 to 0.05 M
Metarhizium anisopliae: alpha,alpha-trehalase (EC 3.2.1.28), Q6UDE0. Source: Nucleotide sequence variation does not relate to differences in kinetic properties of neutral trehalase from the insect pathogenic fungus Metarhizium anisopliae (PMID 15170238).
  - forward direction; tissue mycelium; rate law Michaelis-Menten; pH 7, 30 °C; kcat 0.94 ± 0.15 s^-1, Km(alpha,alpha-Trehalose) 0.00137 ± 0.00015 M, concentration(alpha,alpha-Trehalose) 0.00625 to 0.05 M, kcat/Km(alpha,alpha-Trehalose) 6.83e+05 ± 8.79e+04 M^-1 s^-1, Vmax 4.167e-06 ± 5e-07 M s^-1
Metarhizium anisopliae: alpha,alpha-trehalase (EC 3.2.1.28), ntl1 (Q9HDE9). Source: Nucleotide sequence variation does not relate to differences in kinetic properties of neutral trehalase from the insect pathogenic fungus Metarhizium anisopliae (PMID 15170238).
  - forward direction; tissue mycelium; rate law Michaelis-Menten; pH 7, 30 °C; Km(alpha,alpha-Trehalose) 0.00111 ± 0.00018 M, concentration(alpha,alpha-Trehalose) 0.00625 to 0.05 M, kcat 0.91 ± 0.04 s^-1, Vmax 3.5e-06 ± 1.167e-06 M s^-1, kcat/Km(alpha,alpha-Trehalose) 6.87e+05 ± 5.38e+04 M^-1 s^-1
Metarhizium flavoviride: alpha,alpha-trehalase (EC 3.2.1.28). Source: Nucleotide sequence variation does not relate to differences in kinetic properties of neutral trehalase from the insect pathogenic fungus Metarhizium anisopliae (PMID 15170238).
  - forward direction; tissue mycelium; rate law Michaelis-Menten; pH 7, 30 °C; concentration(alpha,alpha-Trehalose) 0.00625 to 0.05 M, Km(alpha,alpha-Trehalose) 0.00177 ± 0.00042 M, Vmax 3.667e-06 ± 6.667e-07 M s^-1, kcat/Km(alpha,alpha-Trehalose) 2.62e+05 ± 4.45e+04 M^-1 s^-1, kcat 0.67 ± 0.43 s^-1
Thermus thermophilus: alpha-glucosidase (EC 3.2.1.20). Source: Molecular and physiological role of the trehalose-hydrolyzing alpha-glucosidase from Thermus thermophilus HB27 (PMID 18223075).
  - forward direction; activated by Ca2+
  values for wildtype, pH 7.0, 70.0 °C: Km(alpha,alpha-Trehalose) 0.0049 M, kcat(alpha,alpha-Trehalose) 343 s^-1, kcat/Km(alpha,alpha-Trehalose) 7.1e+04 M^-1 s^-1
  values for mutant with EPTAYHTL peptide of GK24 enzyme, pH 7.0, 70.0 °C: Km(alpha,alpha-Trehalose) 0.017 M, kcat(alpha,alpha-Trehalose) 47 s^-1, kcat/Km(alpha,alpha-Trehalose) 2800 M^-1 s^-1
  values for mutant with LGEHNLPP peptide of HB27 enzyme, pH 7.0, 70.0 °C: Km(alpha,alpha-Trehalose) 0.0069 M, kcat(alpha,alpha-Trehalose) 20 s^-1, kcat/Km(alpha,alpha-Trehalose) 2900 M^-1 s^-1
Thermus thermophilus: alpha-glucosidase (EC 3.2.1.20), TT_C0107 (Q72LF2). Source: Molecular and physiological role of the trehalose-hydrolyzing alpha-glucosidase from Thermus thermophilus HB27 (PMID 18223075).
  - forward direction; activated by Ca2+; rate law Michaelis-Menten; recombinant; pH 7, 70 °C; kcat 343 ± 39 s^-1, Km(alpha,alpha-Trehalose) 0.0049 ± 0.0014 M, concentration(Ca2+) 0.02 M, Vmax 0.00555 ± 0.0004 mol s^-1 g^-1, concentration(alpha,alpha-Trehalose) 0.00025 to 0.05 M, kcat/Km(alpha,alpha-Trehalose) 7.1e+04 ± 1.1e+04 M^-1 s^-1
  - forward direction; activated by Ca2+

Reaction: H2O + alpha,alpha-Trehalose <-> 2 D-Glucose (SABIO-RK)
Pathways: Biosynthesis of secondary metabolites; Metabolic pathways; Starch and sucrose metabolism
KEGG Reaction: R00010
MetaNetX Reaction: MNXR152727
Rhea Reaction: 20870